MNXR135468: beta-fructofuranosidase

Reaction: D-fructose (MNXM1363862) + D-glucose 6-phosphate (MNXM1364111) = H2O (WATER)
Not balanced or not checked.
EC numbers: 3.2.1.26 (beta-fructofuranosidase)

The same reaction in each source database:
- ModelSEED rxn07045: H2O = D-glucose-6-phosphate + D-Fructose
